L-lysine biosynthesis via DAP pathway in Clostridioides difficile (strain 630) (Peptoclostridium difficile)

Class: Amino-acid biosynthesis

Sub-pathway: LL-2,6-diaminopimelate from (S)-tetrahydrodipicolinate (acetylase route)
Step 1 of 3: 2,3,4,5-tetrahydropyridine-2,6-dicarboxylate N-acetyltransferase, gene dapH (CD630_32270), UniProt Q17ZX2, EC 2.3.1.89
  (S)-2,3,4,5-tetrahydrodipicolinate + acetyl-CoA + H2O = L-2-acetamido-6-oxoheptanedioate + CoA [RHEA:13085]
  Evidence for the pathway: by sequence model
